site-specific DNA-methyltransferase (adenine-specific) (EC 2.1.1.72): catalytic mechanism

N-6 adenine-specific DNA-methyltransferases catalyse the transfer of a methyl group from S-adenosyl-L-methionine to either the exocyclic N-6 of an adenine or to N-4 of a cytosine contained in a specific DNA recognition sequence. Methylation protects the DNA from restriction from host endonucleases.
Reference protein: Type II methyltransferase M.TaqI, taqIM (P14385) of Thermus aquaticus
Reaction: S-adenosyl-L-methionine zwitterion (CHEBI:59789) + 2'-deoxyadenosine 5'-monophosphate(1-) residue (CHEBI:90615) + water (CHEBI:15377) => S-adenosyl-L-homocysteine zwitterion (CHEBI:57856) + N(6)-methyl-2'-deoxyadenosine 5'-monophosphate(1-) residue (CHEBI:90616) + oxonium (CHEBI:29412)

Catalytic residues:
- Asn105 (Asn105 in PDB 2adm chain A, CATH 3.40.50.150): activator, electrostatic stabiliser, hydrogen bond acceptor, hydrogen bond donor
- Tyr108 (Tyr108 in PDB 2adm chain A, CATH 3.40.50.150): electrostatic stabiliser, hydrogen bond acceptor, hydrogen bond donor
- Pro106 (Pro106 in PDB 2adm chain A, CATH 3.40.50.150), main-C: activator, electrostatic stabiliser, hydrogen bond acceptor
- Phe196 (Phe196 in PDB 2adm chain A, CATH 3.40.50.150): steric role

Mechanism proposal 1 (rating 3 of 3): The binding site for S-adenosyl-L-methionine is located in a cavity in the N-terminal domain. Its positive charge is compensated for by seven negatively charged residues, Glu22, Glu45, Glu71, Glu78, Glu84, Asp89 and Glu113. Hydrogen bonds occur with Asp89, Phe90, Glu71, Glu45, Glu22 and Thr23 in addition to many hydrophobic interactions. The DNA binds in the cleft formed by the N- and C-terminal domains which has a high positive electrostatic potential allowing interaction with the negative DNA phosphate backbone. The adenine to be methylated is brought to the active methyl group in S-adenosyl-L-methionine by looping out of the base into a gap between the flexible N-terminal loop and beta strand. Since no basic residue is found in the vicinity of the 6-amino group, a catalytic mechanism in which N6 is activated by deprotonation can be ruled out. Instead, the amine is activated by interactions with Asn105 and the backbone carbonyl of Pro106. The reaction proceeds by a the nucleophilic attack of the adenine N6 on the methyl of SAM in an SN2-type reaction.
Step 1. The 6-amino group of DNA adenine initiates a nucleophilic attack upon the methyl carbon of S-adenosyl-L-methionine in a substitution reaction.
Step 2. Water deprotonates the 6-amino group of the DNA methyladenine product.
Chemical components: intermediate terminated, overall product formed, bimolecular nucleophilic substitution, overall reactant used, intermediate formation, proton transfer
References: Structure of the N6-adenine DNA methyltransferase M.TaqI in complex with DNA and a cofactor analog. (PMID:11175899); Functional Roles of the Conserved Aromatic Amino Acid Residues at Position 108 (Motif IV) and Position 196 (Motif VIII) in Base Flipping and Catalysis by the N6-Adenine DNA Methyltransferase fromThermus aquaticus† (PMID:9931007); A theoretical examination of the factors controlling the catalytic efficiency of the DNA-(adenine-N6)-methyltransferase from Thermus aquaticus (PMID:12060740); Structure of RsrI methyltransferase, a member of the N6-adenine beta class of DNA methyltransferases. (PMID:11024175); A model for DNA binding and enzyme action derived from crystallographic studies of the TaqI N6-adenine-methyltransferase (PMID:7607476)
